ALOX5 (arachidonate 5-lipoxygenase)
Signalling relations curated in SPIKE. Organism: Homo sapiens.

Upstream: MYC inhibits (-) ALOX5 by transcription regulation. MYC putative target genes [Zeller 2006, PMID 17093053]
Interacts with: COTL1 (Y2H) [PMID 11297527, 17145710]